HBV LHBs to PKC-ERK signaling pathway
KEGG network element N00547, Homo sapiens
Type: Pathogen

## Definition
S -> PKC

## Steps
1) S activates PKC (PRKCA, PRKCB, PRKCG).

## Perturbants
* K23128 (S)  S; HBV large envelope protein

## Genes
* PRKCA; protein kinase C alpha (GeneID 5578)
* PRKCB; protein kinase C beta (GeneID 5579)
* PRKCG; protein kinase C gamma (GeneID 5582)

## Network maps
* Hepatocellular carcinoma (nt06263)
* Hepatitis B virus (HBV) (nt06162)

## Pathways
* Hepatitis B (hsa05161)

## Diseases
* Hepatocellular carcinoma (H00048)

## References
* Gurtsevitch VE. Human oncogenic viruses: hepatitis B and hepatitis C viruses and their role in hepatocarcinogenesis. Biochemistry (Mosc) 73:504-13 (2008) doi:10.1134/S0006297908050039
* Schadler S and Hildt E. HBV life cycle: entry and morphogenesis. Viruses 1:185-209 (2009) doi:10.3390/v1020185
